Oligomerisation of dihydrolipoamide acetyltransferase (DLAT), increased leads to Tricarboxylic acid (TCA) cycle, disrupted
Key event relationship 3572, AOP-Wiki
Upstream event: Oligomerisation of dihydrolipoamide acetyltransferase (DLAT), increased
Downstream event: Tricarboxylic acid (TCA) cycle, disrupted

Part of:
- Increase of intracellular copper leading to cuproptosis via interference with energy metabolism (AOP 590)